Organism: Mus musculus

Ligands in cell-cell communication lists:
1. Tnfrsf8 (Tumor necrosis factor receptor superfamily member 8): listed by Baccin 2020, OmniPath ligrecextra; most lists have ligand and receptor the other way round; membrane ligand; curators' verdict: not expressed; PMID 11754357, 8391931, 10768840

Receptor: Tnfsf8
Protein name: Tumor necrosis factor ligand superfamily member 8